Reaction: (E)-4-coumaroyl-CoA (MNXM1363816) + tribuloside (MNXM725805) = kaempferol 3-O-(3",6"-O-di-4-coumaroyl)-glucoside (MNXM1364829) + CoA (MNXM727276)
Mass and charge balanced.
Compounds:
- (E)-4-coumaroyl-CoA (MNXM1363816; chebi:85008), C30H38N7O18P3S, charge -4, SMILES CC(C)(COP(=O)([O-])OP(=O)([O-])OC[C@H]1O[C@@H](N2C=NC3=C2N=CN=C3N)[C@H](O)[C@@H]1OP(=O)([O-])[O-])[C@@H](O)C(=O)NCCC(=O)NCCSC(=O)/C=C/C1=CC=C(O)C=C1
- tribuloside (MNXM725805; chebi:80944), C30H26O13, charge 0, SMILES O=C(/C=C/C1=CC=C(O)C=C1)OC[C@H]1O[C@@H](OC2=C(C3=CC=C(O)C=C3)OC3=CC(O)=CC(O)=C3C2=O)[C@H](O)[C@@H](O)[C@@H]1O
- kaempferol 3-O-(3",6"-O-di-4-coumaroyl)-glucoside (MNXM1364829; metacycM:CPD-14982), C39H32O15, charge 0, SMILES O=C(/C=C/C1=CC=C(O)C=C1)OC[C@H]1O[C@@H](OC2=C(C3=CC=C(O)C=C3)OC3=CC(O)=CC(O)=C3C2=O)[C@H](O)[C@@H](OC(=O)/C=C/C2=CC=C(O)C=C2)[C@@H]1O
- CoA (MNXM727276; chebi:57287), C21H32N7O16P3S, charge -4, SMILES CC(C)(COP(=O)([O-])OP(=O)([O-])OC[C@H]1O[C@@H](N2C=NC3=C2N=CN=C3N)[C@H](O)[C@@H]1OP(=O)([O-])[O-])[C@@H](O)C(=O)NCCC(=O)NCCS

The same reaction in each source database:
- MetaCyc: CPD-14976 + (E)-4-coumaroyl-CoA => CPD-14982 + coenzyme A
- ModelSEED: 4-Coumaroyl-CoA + Tribuloside = CoA + cpd34110

Names: kaempferol 3-(6"-O-p-coumaroyl)-glucoside 3"-coumaroyltransferase
EC numbers: 2.3.1
Source identifiers: MetaCyc RXN-13952, ModelSEED rxn43487
MetaNetX MNXR143905
